Candidate Homo sapiens genes, from OCR of the figure and alias matching: ME2, MBP, KLHL27, SDS

Caption: The biosynthesis pathway of the major terpenoids in plants. AACT, acetoacetyl-CoA thiolase; AcAc-CoA, acetoacetyl-CoA; CDP-ME, 4-(cytidine 50-diphospho)-2-C-methyl-d-erythritol; CDP-ME2P, 4-(cytidine 50-diphospho)-2-C-methyl-d-erythritol phosphate; CMK, CDP-ME kinase; DMAPP, dimethylallyl diphosphate; DOXP, 1-deoxy-d-xylulose 5-phosphate; DXR, DOXP reductoisomerase; DXS, DOXP synthase; FDS, farnesyl diphosphate synthase; FPP, farnesyl diphosphate; GA3P, glyceraldehyde-3-phosphate; GDS, geranyl diphosphate synthase; GGDS, geranylgeranyl diphosphate synthase; GGPP, geranylgeranyl diphosphate; GPP, geranyl diphosphate; HDR, (E)-4-hydroxy-3-methylbut-2-enyl diphosphate reductase; HDS, (E)-4-hydroxy-3-methylbut-2-enyl diphosphate synthase; HMBPP, (E)-4-hydroxy-3-methylbut-2-enyl diphosphate; HMG-CoA, 3-hydroxy-3-methylglutaryl-CoA; HMGR, HMG-CoA reductase; HMGS, HMG-CoA synthase; IDI, isopentenyl diphosphate isomerase; IPP, isopentenyl diphosphate; MCT, 2-C-methyl-d-erythritol 4-phosphate cytidylyltransferase; MDS, 2-C-methyl-d-erythritol 2,4 cyclodiphosphate synthase; ME-2,4cPP, 2-C-methyl-d-erythritol 2,4-cyclodiphosphate; MEP, 2-C-methyl-d-erythritol 4-phosphate; MVA, mevalonic acid; MVAP, mevalonate-5-phosphate; MVAPP, mevalonate-5-pyrophosphate; MVD, mevalonate diphosphate decarboxylase; MVK, mevalonate kinase; PMK, phosphomevalonate kinase; TPS, terpene synthase.
Paper: Jatropha curcas, a biofuel crop: Functional genomics for understanding metabolic pathways and genetic improvement. Fatemeh Maghuly, et al. Biotechnol J. 2013 Oct;8(10):1172-1182. PMC4065342, F2
Pathway figure: The biosynthesis pathway of the major terpenoids in plants
